Reaction: R 3 Hydroxyhexanoyl acp (MNXM1091789) + NADP(+) (MNXM5) = 3 Oxohexanoyl acyl carrier protein (MNXM1091925) + NADPH (MNXM738702)
Not balanced or not checked.
Compounds:
- R 3 Hydroxyhexanoyl acp (MNXM1091789; biggM:3hhACP)
- NADP(+) (MNXM5; chebi:58349), C21H25N7O17P3, charge -3, SMILES NC(=O)C1=CC=C[N+]([C@@H]2O[C@H](COP(=O)([O-])OP(=O)([O-])OC[C@H]3O[C@@H](N4C=NC5=C4N=CN=C5N)[C@H](OP(=O)([O-])[O-])[C@@H]3O)[C@@H](O)[C@H]2O)=C1
- 3 Oxohexanoyl acyl carrier protein (MNXM1091925; biggM:3oxhACP)
- NADPH (MNXM738702; chebi:57783), C21H26N7O17P3, charge -4, SMILES NC(=O)C1=CN([C@@H]2O[C@H](COP(=O)([O-])OP(=O)([O-])OC[C@H]3O[C@@H](N4C=NC5=C4N=CN=C5N)[C@H](OP(=O)([O-])[O-])[C@@H]3O)[C@@H](O)[C@H]2O)C=CC1

The same reaction in each source database:
- BiGG: Nicotinamide adenine dinucleotide phosphate + R  3 Hydroxyhexanoyl acp C6H11O2X = H+ + Nicotinamide adenine dinucleotide phosphate - reduced + 3 Oxohexanoyl acyl carrier protein C6H9O2X

Names: (3R)-3-Hydroxyhexanoyl-[acyl-carrier-protein]:NADP+ oxidoreductase

Source identifiers: BiGG HHYR2m
MetaNetX MNXR158178
